# Spo0A regulon

Organism: Bacillus subtilis 168
Source: DBTBS 4.1
Positions: relative to the transcription start

a key bi-functional regulator to control developmental transcription activities. Increases its affinity after phosphorylation (phosphorelay system). Spo0F is required for the phosphorylation. Two-domain structure. Binding consensus is called 0A box and can be located downstream of the initiation site. Often, two adjacent boxes are found. These listed sites might be viewed in its complementary strand.

Activated targets (36):
Operon dltABCDE
  - dltA, D-alanine:D-alanyl-carrier protein ligase subunit: SigX promoter, site ATGTGATTGTCGAAAAAACGG at +1:+21, Perego M, et al. (1995): DB FT
Operon cdd-era
  - era, maturation of 16S RNA and assembly of 30S ribosomal subunit GTPase: Minkovsky N, et al. (2002): DB RG
- kinC, two-component sensor potassium-responsive histidine kinase regulating cannibalism and biofilm formation: SigA promoter, site ATTATTTGTCGAAGAATGGTACAATAAGTA at -30:-1, Kobayashi K, et al. (1995): GS FT
Operon sinIR
  - sinI, antagonist of SinR: SigA promoter, site ACCATTCGACATCATTCTCGTTTTTTTT at -50:-26, Shafikhani SH, et al. (2002): PE FT
- spo0F, two-component response regulator of sporulation initiation: SigH promoter, site CAAAAGAGAAAATGCTCAGAAAATGTCGTAAAGTAGAC at -84:-51, Strauch MA, et al. (1993): DP SDM FT; SigH promoter, site TTTGACGAAAATCATAATATTGGGGTGTAAAATGATGAATGAA at +11:+53, Strauch MA, et al. (1993): DP SDM FT
Operon dacF-spoIIAAB-sigF
  - spoIIAA, anti-anti-sigma factor (antagonist of SpoIIAB): SigH promoter, site TCATTCCGTCGAAATC at -28:-13, Baldus JM, et al. (1994): FT; Fujita M, et al. (2005): OV RG GS; SigH promoter, site TAGTTTTGTCACGGTGAAG at -51:-33, Baldus JM, et al. (1994): FT; Fujita M, et al. (2005): OV RG GS; SigH promoter, site TAATTATGCCGAATGACCAC at -71:-52, Baldus JM, et al. (1994): FT; Fujita M, et al. (2005): OV RG GS; SigH promoter, site CGATGGGAGACTGGACAAAATTTAAGTAATTA at -66:-97, Baldus JM, et al. (1994): FT; Fujita M, et al. (2005): OV RG GS
- spoIIE, SpoIIAA-phosphate serine phosphatase: SigA promoter, site TTTTCATTTTTAGACAACATTCCGGAA at -134:-108, York K, et al. (1992): SDM FT; Fujita M, et al. (2005): GS; SigA promoter, site TTTTCATAAACGAATAT at -103:-87, York K, et al. (1992): SDM FT; Fujita M, et al. (2005): GS; SigA promoter, site GCAGAAACCGTCGAAGA at -82:-66, York K, et al. (1992): SDM FT; Fujita M, et al. (2005): GS; SigA promoter, site CCTTCTTTTGACAAAATCCTA at -48:-28, York K, et al. (1992): SDM FT; Fujita M, et al. (2005): GS
Operon spoIIGA-sigE-sigG
  - spoIIGA, protease processing pro-sigma-E: SigA promoter, site ATACTTCCTCGACAA at -100:-86, Baldus JM, et al. (1994): SDM RO FT; Fujita M, et al. (2005): RG OV GS; SigA promoter, site ATTAAGCAGATTTCCC at -85:-70, Baldus JM, et al. (1994): SDM RO FT; Fujita M, et al. (2005): RG OV GS; SigA promoter, site TTCCTCTCAACATTAATT at -55:-38, Baldus JM, et al. (1994): SDM RO FT; Fujita M, et al. (2005): RG OV GS; SigA promoter, site AATTGACAGACTTTCCCA at -41:-24, Baldus JM, et al. (1994): SDM RO FT; Fujita M, et al. (2005): RG OV GS
Operon skf
  - ybcO: SigA promoter, site AATTTTTAGGATAATATACAAAATCCCCCTTACTTCGACAATTGCAATCTGGTATTATCGTATCGCAT at -64:+4, Molle V, et al. (2003): GS CH; Fujita M, et al. (2005): RG OV, gfp fusion, GS; Chen G, et al. (2006): FT, binding site mutation
Operon yqxM-sipW-tasA
  - yqxM: SigH promoter, Stover AG & Driks A (1999): Western blot; Stover AG & Driks A (1999): RG
Operon racA
  - ywkC: SigH promoter, Ben-Yehuda S, et al. (2003): DB RG; Wu LJ & Errington J (2003): DB Western blot; Molle V, et al. (2003): GS CH; Fujita M, et al. (2005): RG OV
Operon yxbCD
  - yxbC, hypothetical protein: Molle V, et al. (2003): GS CH
  - yxbD, putative N-acetyltransferase
Operon yppDE
  - yppD, putative sporulation protein: Molle V, et al. (2003): GS CH
  - yppE, hypothetical protein
- yppF, putative sporulation protein: Molle V, et al. (2003): GS CH
- yttP: Molle V, et al. (2003): GS CH
- yocH: Molle V, et al. (2003): GS CH
Operon yneEF
  - yneE: Molle V, et al. (2003): GS CH
  - yneF, putative acyltransferase
Operon yfmIJ
  - yfmI, putative efflux transporter: Molle V, et al. (2003): GS CH
  - yfmJ, putative oxidoreductase
Operon yusED
  - yusE, putative thiol-disulfide oxidoreductase with thioredoxin domain: Molle V, et al. (2003): GS CH
  - yusD, hypothetical protein
Operon ycgMN
  - ycgM: Molle V, et al. (2003): GS CH
  - ycgN
Operon yqcGF
  - yqcG: Molle V, et al. (2003): GS CH
  - yqcF
Operon yqxIJ
  - yqxI, hypothetical protein; skin element: Molle V, et al. (2003): GS CH
  - yqxJ, hypothetical protein; skin element
Operon yerBC
  - yerB, putative lipoprotein: Molle V, et al. (2003): GS CH
  - yerC, transcriptional repressor-histidine operons
Operon accDA
  - accD, acetyl-CoA carboxylase (carboxyltransferase beta subunit): Molle V, et al. (2003): GS CH
  - accA, acetyl-CoA carboxylase (carboxyltransferase alpha subunit)
Operon ykuJK-ykzF-ykuL-ccpC
  - ykzF: Molle V, et al. (2003): GS CH
  - ykuL, putative RNA-binding protein: Molle V, et al. (2003): GS CH

Repressed targets (43):
- metS, methionyl-tRNA synthetase: Molle V, et al. (2003): GS CH
Operon rapA-phrA
  - rapA, response regulator aspartate phosphatase: SigA promoter, Mueller JP & Sonenshein AL (1992): DB RG; Molle V, et al. (2003): GS CH
  - phrA, secreted inhibitor of the activity of phosphatase RapA (quorum sensing)
- abrB, transcriptional regulator for transition state genes (AbrB-SurF): SigA promoter, site ATTTTGTCGAATAATGACGAAGAAAAAT at +7:+34, Perego M & Hoch J (1988): Genetics and Biotechnology of Bacilli, Vol. 2, pp. 129-134: RG DB; Strauch M, et al. (1990): FT; Fujita M, et al. (2005): RG GS; Molle V, et al. (2003): GS CH
- kinA, sporulation-specific ATP-dependent protein histidine kinase: SigH promoter, site ATCTGTATATGTCGAAACACG at +13:+33, Fujita M, et al. (1998): GS
- yuxH: SigA promoter, site TTTTCATGTTTAGACAATTTTCGTCAAATTATTTGATATACTTAGGGGTGAAAGCCGCGCGTATTG at -49:+17, Fujita M, et al. (2005): RG; Molle V, et al. (2003): CH GS
Operon sdp
  - yvaW: Fujita M, et al. (2005): OV RG GS; Molle V, et al. (2003): CH GS
  - yvaX
  - yvaY
- tkt: Molle V, et al. (2003): GS CH
Operon yqzDC
  - yqzD, hypothetical protein: Molle V, et al. (2003): GS CH
  - yqzC, hypothetical protein
Operon med-comZ
  - med, positive regulator of comK: Molle V, et al. (2003): GS CH
  - comZ, putative late competence gene
- yrrL, conserved membrane associated protein: Molle V, et al. (2003): GS CH
Operon ftsEX
  - ftsE, cell-division signal transducer (ATP-binding protein): Molle V, et al. (2003): GS CH
  - ftsX, cell-division ABC transporter
Operon fla-che
  - flgB, flagellar component of cell-proximal portion of basal-body rod: Molle V, et al. (2003): GS CH
- lytE, cell wall dl-endopeptidase; phosphatase-associated protein (major autolysin): Molle V, et al. (2003): GS CH
Operon ykaA-pit
  - ykaA, putative PitB transporter accessory protein: Molle V, et al. (2003): GS CH
  - pit
Operon fruRKA
  - fruR, transcriptional regulator (DeoR family): Molle V, et al. (2003): GS CH
  - fruK, fructose-1-phosphate kinase
  - fruA, phosphotransferase system (PTS) fructose-specific enzyme IIABC component
- cotD, spore coat protein (inner): Molle V, et al. (2003): GS CH
- divIVA, cell-division initiation protein: Molle V, et al. (2003): GS CH
Operon rocDEF
  - rocD, ornithine aminotransferase: Molle V, et al. (2003): GS CH
Operon yvyE-yvhJ
  - yvyE, putative translation regulator: Molle V, et al. (2003): GS CH
  - yvhJ
Operon nfrA-ywcH
  - nfrA: Molle V, et al. (2003): GS CH
  - ywcH, putative monooxygenase: Molle V, et al. (2003): GS CH
Operon soj-spo0J
  - soj: Molle V, et al. (2003): GS CH
  - spo0J
- rok, repressor of comK: Molle V, et al. (2003): GS CH
Operon dnaAN
  - dnaA, chromosomal replication initiator informational ATPase: Molle V, et al. (2003): GS CH
Operon yqxD-dnaG-sigA
  - dnaG, DNA primase: Molle V, et al. (2003): GS CH
Operon yaaDE
  - yaaD: Molle V, et al. (2003): GS CH
  - yaaE
Operon ylmDEFGH
  - ylmD, conserved protein with laccase domain: Molle V, et al. (2003): GS CH; comK comK None None ND ND ND Molle V, et al. (2003): GS CH; yvyD yvyD None None ND ND ND Molle V, et al. (2003): GS CH; spoIID spoIID None None ND ND ND Molle V, et al. (2003): GS CH; veg veg None None ND ND ND Molle V, et al. (2003): GS CH; ygaO ygaO None None ND ND ND Molle V, et al. (2003): GS CH; yjcPQ yjcP None None ND ND ND Molle V, et al. (2003): GS CH; rocG rocG None None ND ND ND Molle V, et al. (2003): GS CH; ywqCD ywqC None None ND ND ND Molle V, et al. (2003): GS CH
  - ylmE, putative PLP-containing enzyme
  - ylmF
  - ylmG, factor involved in shape determination, distribution of nucleoids and osmotic tolerance
  - ylmH, factor involved in shape determination, RNA-binding fold

Targets with both effects (1):
- spo0A, response regulator, phosphorylated in response to complex YlbF/YmcA/YaaT: SigH promoter, site TTTGTCGAATGTAA at -18:-5, Strauch MA, et al. (1992): FT; SigA promoter, site AATTTCATTTTTAGTCGAAAAACAGAGAAAAACAT at +38:+72, Strauch MA, et al. (1992): FT; SigA promoter, site AAAAGAAGATTTTTCGACAAATTCA at -5:+20, Strauch MA, et al. (1992): FT

Regulator gene: response regulator, phosphorylated in response to complex YlbF/YmcA/YaaT
Factor type: LuxR/UhpA
Consensus sequence: TGTCGAA
